Olfr1155 (MGI:MGI:3030989)
GO-CAM causal activity model. Organism: Mus musculus.

Annotated activities:
- Or5d16 acts causally upstream of or within sensory perception of smell [sequence alignment: PMID 14611657]
- Or5d16 acts causally upstream of or within G protein-coupled receptor signaling pathway [sequence alignment: PMID 14611657]
- Or5d16 has olfactory receptor activity [sequence alignment: PMID 14611657]
Other statements:
- Or5d16 (located in membrane) [sequence alignment: PMID 14611657]